MNXR178531: RXN1F-146.c

Reaction: all-trans-lycopene = all-trans-zeta-carotene
Not balanced or not checked.
Compounds:
- all-trans-lycopene (MNXM1364638; chebi:15948), C40H56, charge 0, SMILES CC(C)=CCC/C(C)=C/C=C/C(C)=C/C=C/C(C)=C/C=C/C=C(C)/C=C/C=C(C)/C=C/C=C(\C)CCC=C(C)C
- all-trans-zeta-carotene (MNXM726184; chebi:28068), C40H60, charge 0, SMILES CC(C)=CCC/C(C)=C/CC/C(C)=C/C=C/C(C)=C/C=C/C=C(C)/C=C/C=C(\C)CC/C=C(\C)CCC=C(C)C
EC numbers: 1.14.99.30 (Transferred entry: 1.3.5.6)

The same reaction in each source database:
- ModelSEED rxn28801 (RXN1F-146.c): zeta-Carotene = 4 H+ + Lycopene
- ModelSEED rxn28802 (RXN1F-146.d): zeta-Carotene = 4 H+ + Lycopene
